CHST14: pathway-derived functional interactions
Reactome functional interaction network. Organism: Homo sapiens.

- CHST14 acts on [catalysis] BCAN, BGN, CSPG4, CSPG5, DCN, NCAN, VCAN.